Prlhr (MGI:MGI:2135956)
GO-CAM causal activity model. Organism: Mus musculus.

Annotated activities:
- Prlhr has G protein-coupled receptor activity [direct assay: PMID 14742914]
- Prlhr acts causally upstream of or within G protein-coupled receptor signaling pathway [direct assay: PMID 14742914]
- Prlhr acts causally upstream of or within hormone metabolic process [mutant phenotype: PMID 14742914]
- Prlhr acts causally upstream of or within feeding behavior [mutant phenotype: PMID 14742914]
Other statements:
- Prlhr (located in cilium) [sequence orthology: PMID 28154160]